Pathway: NAD(+) biosynthesis
Organism: Escherichia coli (strain K12)

Class: Cofactor biosynthesis

Regulator: Trifunctional NAD biosynthesis/regulator protein NadR, gene nadR (b4390), UniProt P27278, EC 2.7.7.1, 2.7.1.22
  beta-nicotinamide D-ribonucleotide + ATP + H(+) => diphosphate + NAD(+) [RHEA:21360] PMID:10464228
  beta-nicotinamide D-riboside + ATP = beta-nicotinamide D-ribonucleotide + ADP + H(+) [RHEA:14017]
  Regulation: Feed-back regulated by NAD. A high level of NAD causes NadR to lose enzymatic activity and repress several NAD synthetic genes; conversely, a low NAD level activates the assimilatory enzymatic activities and leads to derepression of biosynthetic genes (By similarity).
  Location: Cell membrane; Peripheral membrane protein. Cytoplasm
  Function: This enzyme has three activities: DNA binding, nicotinamide mononucleotide (NMN) adenylyltransferase and ribosylnicotinamide (RN) kinase. The DNA-binding domain binds to the nadB operator sequence in an NAD- and ATP-dependent manner. As NAD levels increase within the cell, the affinity of NadR for the nadB operator regions of nadA, nadB, and pncB increases, repressing the transcription of these genes. The RN kinase activity catalyzes the phosphorylation of RN to form nicotinamide ribonucleotide. The NMN adenylyltransferase activity catalyzes the transfer of the AMP moiety of ATP to nicotinamide ribonucleotide to form NAD(+). The NMN adenylyltransferase domain also functions as the NAD and ATP sensor.

Sub-pathway: NAD(+) from nicotinamide D-ribonucleotide
Step 1 of 1: Trifunctional NAD biosynthesis/regulator protein NadR, gene nadR (b4390), UniProt P27278, EC 2.7.7.1, 2.7.1.22
  beta-nicotinamide D-ribonucleotide + ATP + H(+) => diphosphate + NAD(+) [RHEA:21360] PMID:10464228
  beta-nicotinamide D-riboside + ATP = beta-nicotinamide D-ribonucleotide + ADP + H(+) [RHEA:14017]
  Regulation: Feed-back regulated by NAD. A high level of NAD causes NadR to lose enzymatic activity and repress several NAD synthetic genes; conversely, a low NAD level activates the assimilatory enzymatic activities and leads to derepression of biosynthetic genes (By similarity).
  Location: Cell membrane; Peripheral membrane protein. Cytoplasm
  Function: This enzyme has three activities: DNA binding, nicotinamide mononucleotide (NMN) adenylyltransferase and ribosylnicotinamide (RN) kinase. The DNA-binding domain binds to the nadB operator sequence in an NAD- and ATP-dependent manner. As NAD levels increase within the cell, the affinity of NadR for the nadB operator regions of nadA, nadB, and pncB increases, repressing the transcription of these genes. The RN kinase activity catalyzes the phosphorylation of RN to form nicotinamide ribonucleotide. The NMN adenylyltransferase activity catalyzes the transfer of the AMP moiety of ATP to nicotinamide ribonucleotide to form NAD(+). The NMN adenylyltransferase domain also functions as the NAD and ATP sensor.
  Evidence for the pathway: experimental (PMID:10464228)

Sub-pathway: iminoaspartate from L-aspartate (oxidase route)
Step 1 of 1: L-aspartate oxidase, gene nadB (b2574), UniProt P10902, EC 1.4.3.16, 1.5.99.-
  L-aspartate + O2 => iminosuccinate + H2O2 [RHEA:25876] PMID:11294641, PMID:12200425, PMID:20149100, PMID:2187483, PMID:2841129, PMID:7033218, PMID:8706749, PMID:8706750
  fumarate + L-aspartate => iminosuccinate + succinate [RHEA:30043] PMID:11294641, PMID:12200425, PMID:20149100, PMID:8706750
  Cofactors: FAD
  Regulation: Inhibited by the product iminoaspartate (PubMed:8706749). Competitively inhibited by mesotartrate (PubMed:2187483). NAD acts as a competitive inhibitor to FAD (PubMed:2187483, PubMed:7033218). Inhibited by iodoacetic acid, diethylpyrocarbonate and tetranitromethane (PubMed:2187483).
  Location: Cytoplasm
  Evidence for the pathway: experimental (PMID:7033218, PMID:2841129)

Sub-pathway: nicotinate D-ribonucleotide from nicotinate
Step 1 of 1: Nicotinate phosphoribosyltransferase, gene pncB (b0931), UniProt P18133, EC 6.3.4.21
  5-phospho-alpha-D-ribose 1-diphosphate + nicotinate + ATP + H2O = nicotinate beta-D-ribonucleotide + ADP + phosphate + diphosphate [RHEA:36163] PMID:2211655
  Function: Catalyzes the synthesis of beta-nicotinate D-ribonucleotide from nicotinate and 5-phospho-D-ribose 1-phosphate at the expense of ATP.
  Evidence for the pathway: by sequence model

Sub-pathway: quinolinate from iminoaspartate
Step 1 of 1: Quinolinate synthase, gene nadA (b0750), UniProt P11458, EC 2.5.1.72
  iminosuccinate + dihydroxyacetone phosphate => quinolinate + phosphate + 2 H2O + H(+) [RHEA:25888] PMID:10648170, PMID:15898769, PMID:15967443, PMID:18674537
  Cofactors: [4Fe-4S] cluster
  Regulation: Activity is greater under oxic conditions and is regulated by the formation of a reversible disulfide-bond between Cys-291 and Cys-294.
  Location: Cytoplasm
  Evidence for the pathway: experimental (PMID:10648170)

Sub-pathway: nicotinate D-ribonucleotide from quinolinate
Step 1 of 1: Nicotinate-nucleotide pyrophosphorylase [carboxylating], gene nadC (b0109), UniProt P30011, EC 2.4.2.19
  quinolinate + 5-phospho-alpha-D-ribose 1-diphosphate + 2 H(+) => nicotinate beta-D-ribonucleotide + CO2 + diphosphate [RHEA:12733] PMID:8561507
  Evidence for the pathway: curator inference (PMID:8561507)

Sub-pathway: deamido-NAD(+) from nicotinate D-ribonucleotide
Step 1 of 1: Nicotinate-nucleotide adenylyltransferase, gene nadD (b0639), UniProt P0A752, EC 2.7.7.18
  nicotinate beta-D-ribonucleotide + ATP + H(+) = deamido-NAD(+) + diphosphate [RHEA:22860] PMID:10894752
  Regulation: Activity is susceptible to product inhibition.
  Function: Catalyzes the reversible adenylation of nicotinate mononucleotide (NaMN) to nicotinic acid adenine dinucleotide (NaAD).

Sub-pathway: NAD(+) from deamido-NAD(+) (ammonia route)
Step 1 of 1: NH(3)-dependent NAD(+) synthetase, gene nadE (b1740), UniProt P18843, EC 6.3.1.5
  deamido-NAD(+) + NH4(+) + ATP = AMP + diphosphate + NAD(+) + H(+) [RHEA:21188] PMID:8195100
  Evidence for the pathway: by sequence model
